Regulon: Rex regulon
Species: Ruminococcus gnavus ATCC 29149
Database: RegPrecise 3
Biological process: Energy metabolism
Effector: NADH
Regulator family: Rex
Regulator locus tag: RUMGNA_00579
Regulog: Rex - Clostridia-3
Regulator type: Transcription factor
Regulation mode: repressor
Size: 8 genes in 5 operons
Method: comparative genomics reconstruction; positions are relative to the first gene's start codon

Regulated operons:
- adhE. Sites: ATGTTAAAAAGATAACGT at -116 (score 4.6); ACGTTAAATATTTGTCAA at -102 (score 4.9); TTGACAATTATTTAACAA at -76 (score 5.3). Genes: adhE (RUMGNA_02651): Alcohol dehydrogenase (EC 1.1.1.1), Fe-dependent; Acetaldehyde dehydrogenase (EC 1.2.1.10).
- stpK. Site: AAGTTAAGAAATTAACAA at -181 (score 4.8). Genes: stpK (RUMGNA_02650): Mn2+-dependent serine/threonine protein kinase.
- nadA-nadB-nadC-niaR. Site: ACGATAAAAATTTAACAA at -43 (score 5.2). Genes: nadA (RUMGNA_03804): Quinolinate synthetase (EC 4.1.99.-); nadB (RUMGNA_03805): L-aspartate oxidase (EC 1.4.3.16); nadC (RUMGNA_03806): Quinolinate phosphoribosyltransferase [decarboxylating] (EC 2.4.2.19); niaR (RUMGNA_03807): NAD biosynthesis transcription regulator, HTH_11 family.
- ladH. Site: TTGTTAAAATCAAAACAA at -33 (score 4.8). Genes: ladH (RUMGNA_02449): Lactaldehyde reductase (EC 1.1.1.77).
- gap. Site: TTGATGAATCTTTAACAA at -97 (score 4.7). Genes: gap (RUMGNA_01756): NAD-dependent glyceraldehyde-3-phosphate dehydrogenase (EC 1.2.1.12).
